Organism: Vibrionales
Source: RegPrecise 3
Regulator type: RNA regulatory element
Genomes: Vibrio vulnificus CMCP6 (4 genes); Vibrio parahaemolyticus RIMD 2210633 (1 genes); Vibrio cholerae O1 biovar eltor str. N16961 (4 genes); Photobacterium profundum SS9 (4 genes); Vibrio fischeri ES114 (4 genes); Vibrio angustum S14 (4 genes); Vibrio salmonicida LFI1238 (4 genes); Vibrio shilonii AK1 (4 genes); Vibrio splendidus LGP32 (4 genes); Vibrio harveyi ATCC BAA-1116 (4 genes)

Regulated gene orthologs, most conserved first:
- leuA (2-isopropylmalate synthase (EC 2.3.3.13)): 10 of 10 genomes (VV1_0654, VP0346, VC2490, PBPRA0419, VF_0295, VAS14_08170, VSAL_I0377, VSAK1_07754, VS_0380, VIBHAR_00817)
- leuB (3-isopropylmalate dehydrogenase (EC 1.1.1.85)): 9 of 10 genomes (VV1_0655, VC2491, PBPRA0418, VF_0294, VAS14_08175, VSAL_I0376, VSAK1_07749, VS_0379, VIBHAR_00816)
- leuC (3-isopropylmalate dehydratase large subunit (EC 4.2.1.33)): 9 of 10 genomes (VV1_0656, VC2492, PBPRA0417, VF_0293, VAS14_08180, VSAL_I0375, VSAK1_07744, VS_0378, VIBHAR_00815)
- leuD (3-isopropylmalate dehydratase small subunit (EC 4.2.1.33)): 9 of 10 genomes (VV1_0657, VC2493, PBPRA0416, VF_0292, VAS14_08185, VSAL_I0374, VSAK1_07739, VS_0377, VIBHAR_00814)

Regulog: Leu_leader - Vibrionales
Biological process: Branched-chain amino acid biosynthesis
Regulator family: RF00512
